flavonoid biosynthesis (in equisetum)

16 reactions in ModelSEED biochemistry, ordered through shared intermediates.

1. NARINGENIN-CHALCONE-SYNTHASE-RXN (rxn01178): 3 Malonyl-CoA + 4-Coumaroyl-CoA => 4 CoA + 3 CO2 + Apigenin
2. Malonyl-CoA:4-Coumaroyl-CoA malonyltransferase(cyclizing) (rxn01179): 3 H+ + 3 Malonyl-CoA + 4-Coumaroyl-CoA => 4 CoA + 3 CO2 + Isosalipurpol. EC 2.3.1.74
3. Naringenin chalcone isomerase (rxn19170): Isosalipurpol => Naringenin. EC 5.5.1.6
4. RXN-7652.c (rxn24348): NADPH + O2 + H+ + Naringenin => H2O + NADP + Eriodictyol. EC 1.14.13.21
5. flavanone,2-oxoglutarate:oxygen oxidoreductase (dehydrating) (rxn02564): O2 + 2-Oxoglutarate + Eriodictyol => H2O + CO2 + Succinate + H+ + Luteolin. EC 1.14.11.22, 1.14.20.5
6. flavanone,2-oxoglutarate:oxygen oxidoreductase (3-hydroxylating) (rxn01767): O2 + 2-Oxoglutarate + Naringenin => CO2 + Succinate + Aromadendrin. EC 1.14.11.9
7. dihydroflavonol,2-oxoglutarate:oxygen oxidoreductase (rxn02241): O2 + 2-Oxoglutarate + Aromadendrin => H2O + CO2 + Succinate + H+ + Luteolin. EC 1.14.11.23
8. flavanone,2-oxoglutarate:oxygen oxidoreductase (dehydrating) (rxn01768): O2 + 2-Oxoglutarate + Naringenin => H2O + CO2 + Succinate + H+ + Apigenin. EC 1.14.11.22
9. APIGNAR-RXN (rxn30613): Naringenin => 3 H+ + Apigenin
10. naringenin 3'-hydroxylase (rxn45207): O2 + Naringenin + Reduced flavin <=> H2O + H+ + Eriodictyol + Flavin
11. flavanone,2-oxoglutarate:oxygen oxidoreductase (3-hydroxylating) (rxn02602): O2 + 2-Oxoglutarate + Eriodictyol => CO2 + Succinate + Taxifolin. EC 1.14.11.9
12. dihydroflavonol,2-oxoglutarate:oxygen oxidoreductase (rxn01559): O2 + 2-Oxoglutarate + Taxifolin => H2O + CO2 + Succinate + Quercetin. EC 1.14.11.23
13. flavanone,NADPH:oxygen oxidoreductase (rxn03353): NADPH + O2 + H+ + Eriodictyol => H2O + NADP + Dihydrotricetin. EC 1.14.13.88
14. RXN-7686.c (rxn24378): O2 + 2-Oxoglutarate + Naringenin => H2O + CO2 + Succinate + H+ + Apigenin. EC 1.14.11.22
15. RXN1F-93.r (rxn28380): O2 + 2-Oxoglutarate + Aromadendrin => H2O + CO2 + Succinate + H+ + Kaempferol. EC 1.14.11.23
16. eriodictyol 5'-hydroxylase (rxn43803): O2 + Eriodictyol + Reduced flavin <=> H2O + H+ + Dihydrotricetin + Flavin

Classes: Flavonoid Biosynthesis; Phenylpropanoid Derivative Biosynthesis; Secondary Metabolite Biosynthesis